Organism: Homo sapiens
Source: CollecTRI2
Regulator class: DNA-binding transcription factor
Content: signed links from curated resources and from text mining of abstracts (ExTRI2); counts in brackets are statements of an increase or a decrease

Activated targets (10):
- GHRHR (growth hormone releasing hormone receptor): ExTRI2; PMID 31436800
- ADAMTS5 (ADAM metallopeptidase with thrombospondin type 1 motif 5): ExTRI2; PMID 27435272
- FOXL1 (forkhead box L1): ExTRI2; PMID 21536545
- SEC24D (SEC24 homolog D, COPII component): ExTRI2 (2 up, 0 down); PMID 28801610
- SEC23A (SEC23 homolog A, COPII component): ExTRI2 (5 up, 0 down); PMID 22936798, 19767744, 24711445, 29536501, 28801610
- CD24 (CD24 molecule): ExTRI2 (3 up, 0 down); PMID 21536545
- ATF5 (activating transcription factor 5): ExTRI2; PMID 20495567, 22936798
- ADAMTS4 (ADAM metallopeptidase with thrombospondin type 1 motif 4): ExTRI2; PMID 27435272
- EVX1 (even-skipped homeobox 1): ExTRI2; PMID 18757431
- GH1 (growth hormone 1): ExTRI2; PMID 31436800

Repressed targets (2):
- DDIT3 (DNA damage inducible transcript 3): ExTRI2; PMID 38013154
- TG (thyroglobulin): ExTRI2; PMID 18757431

Targets with no sign in the literature, given a positive sign by the database's default rules (1):
- ANO1 (anoctamin 1): ExTRI2; PMID 26135531

Regulator: CREB3L2 (cAMP responsive element binding protein 3 like 2)
